Histone-lysine N-methyltransferase SUV39H1 (gene SUV39H1, UniProt Q2NL30, BMDBP00417)

Organism: Bos taurus
Type: enzyme
EC: 2.1.1.-
General function: Involved in chromatin binding
Specific function: Histone methyltransferase that specifically trimethylates 'Lys-9' of histone H3 using monomethylated H3 'Lys-9' as substrate. H3 'Lys-9' trimethylation represents a specific tag for epigenetic transcriptional repression by recruiting HP1 (CBX1, CBX3 and/or CBX5) proteins to methylated histones. Mainly functions in heterochromatin regions, thereby playing a central role in the establishment of constitutive heterochromatin at pericentric and telomere regions. H3 'Lys-9' trimethylation is also required to direct DNA methylation at pericentric repeats. SUV39H1 is targeted to histone H3 via its interaction with RB1 and is involved in many processes, such as repression of MYOD1-stimulated differentiation, regulation of the control switch for exiting the cell cycle and entering differentiation, repression by the PML-RARA fusion protein, BMP-induced repression, repression of switch recombination to IgA and regulation of telomere length. Component of the eNoSC (energy-dependent nucleolar silencing) complex, a complex that mediates silencing of rDNA in response to intracellular energy status and acts by recruiting histone-modifying enzymes. The eNoSC complex is able to sense the energy status of cell: upon glucose starvation, elevation of NAD(+)/NADP(+) ratio activates SIRT1, leading to histone H3 deacetylation followed by dimethylation of H3 at 'Lys-9' (H3K9me2) by SUV39H1 and the formation of silent chromatin in the rDNA locus. Recruited by the large PER complex to the E-box elements of the circadian target genes such as PER2 itself or PER1, contributes to the conversion of local chromatin to a heterochromatin-like repressive state through H3 'Lys-9' trimethylation (By similarity).

Associated metabolites
L-Lysine; S-Adenosylhomocysteine; S-Adenosylmethionine